Pathway: tricarboxylic acid cycle
Organism: Bradyrhizobium diazoefficiens (strain JCM 10833 / BCRC 13528 / IAM 13628 / NBRC 14792 / USDA 110)

Class: Carbohydrate metabolism

Sub-pathway: (S)-malate from fumarate
Step 1 of 1: Fumarate hydratase class II 1, gene fumC1 (bll0286), UniProt Q89XM2, EC 4.2.1.2
  (S)-malate = fumarate + H2O [RHEA:12460]
  Location: Cytoplasm
  Function: Involved in the TCA cycle. Catalyzes the stereospecific interconversion of fumarate to L-malate.
  Evidence for the pathway: by sequence model
Step 1 of 1: Fumarate hydratase class II 2, gene fumC2 (blr6519), UniProt P28894, EC 4.2.1.2
  (S)-malate = fumarate + H2O [RHEA:12460]
  Location: Cytoplasm
  Evidence for the pathway: by sequence model

Sub-pathway: oxaloacetate from (S)-malate (quinone route)
Step 1 of 1: Probable malate:quinone oxidoreductase, gene mqo (bll0284), UniProt Q89XM4, EC 1.1.5.4
  (S)-malate + a quinone = a quinol + oxaloacetate [RHEA:46012]
  Cofactors: FAD
  Evidence for the pathway: by sequence model

Sub-pathway: isocitrate from oxaloacetate
Step 1 of 2: Citrate synthase, gene gltA (blr4839), UniProt P94325, EC 2.3.3.16
  oxaloacetate + acetyl-CoA + H2O = citrate + CoA + H(+) [RHEA:16845]
Step 2 of 2: Aconitate hydratase A, gene acnA (bll0466), UniProt P70920, EC 4.2.1.3, 4.2.1.99
  citrate = D-threo-isocitrate [RHEA:10336]
  (2S,3R)-3-hydroxybutane-1,2,3-tricarboxylate = 2-methyl-cis-aconitate + H2O [RHEA:17941]
  Cofactors: [4Fe-4S] cluster
  Evidence for the pathway: curator inference

Sub-pathway: succinate from succinyl-CoA (ligase route)
Step 1 of 1: Succinate--CoA ligase [ADP-forming] subunit beta, gene sucC (bll0455), UniProt Q89X60, EC 6.2.1.5
  succinyl-CoA + ADP + phosphate => succinate + ATP + CoA [RHEA:17661]
  succinyl-CoA + GDP + phosphate => GTP + succinate + CoA [RHEA:22120]
  Cofactors: Mg(2+)
  Function: Succinyl-CoA synthetase functions in the citric acid cycle (TCA), coupling the hydrolysis of succinyl-CoA to the synthesis of either ATP or GTP and thus represents the only step of substrate-level phosphorylation in the TCA. The beta subunit provides nucleotide specificity of the enzyme and binds the substrate succinate, while the binding sites for coenzyme A and phosphate are found in the alpha subunit.
  Evidence for the pathway: by sequence model
